Curated chemical-gene interactions, Comparative Toxicogenomics Database
Organism: Rattus norvegicus

Effects on cell and tissue processes:
- [baicalein affects regulation of cellular response to drug] which results in decreased metabolism of the compound, in Microsomes, Liver (PMID 38401715)
- [[baicalein affects regulation of cellular response to drug] which results in decreased metabolism of the compound] which results in decreased abundance of AR C124910XX, in Microsomes, Liver (PMID 38401715)
- [Curcumin affects regulation of cellular response to drug] which results in decreased metabolism of the compound, in Microsomes, Liver (PMID 38401715)
- [[Curcumin affects regulation of cellular response to drug] which results in decreased metabolism of the compound] which results in decreased abundance of AR C124910XX, in Microsomes, Liver (PMID 38401715)
- [enasidenib affects regulation of cellular response to drug] which results in decreased metabolism of the compound, in Microsomes, Liver (PMID 38401715)
- [[enasidenib affects regulation of cellular response to drug] which results in decreased metabolism of the compound] which results in decreased abundance of AR C124910XX, in Microsomes, Liver (PMID 38401715)
- [fedratinib affects regulation of cellular response to drug] which results in decreased metabolism of the compound, in Microsomes, Liver (PMID 38401715)
- [[fedratinib affects regulation of cellular response to drug] which results in decreased metabolism of the compound] which results in decreased abundance of AR C124910XX, in Microsomes, Liver (PMID 38401715)
- [myricetin affects regulation of cellular response to drug] which results in decreased metabolism of the compound, in Microsomes, Liver (PMID 38401715)
- [[myricetin affects regulation of cellular response to drug] which results in decreased metabolism of the compound] which results in decreased abundance of AR C124910XX, in Microsomes, Liver (PMID 38401715)
- [napabucasin affects regulation of cellular response to drug] which results in decreased metabolism of the compound, in Microsomes, Liver (PMID 38401715)
- [[napabucasin affects regulation of cellular response to drug] which results in decreased metabolism of the compound] which results in decreased abundance of AR C124910XX, in Microsomes, Liver (PMID 38401715)
- [olmutinib affects regulation of cellular response to drug] which results in decreased metabolism of the compound, in Microsomes, Liver (PMID 38401715)
- [[olmutinib affects regulation of cellular response to drug] which results in decreased metabolism of the compound] which results in decreased abundance of AR C124910XX, in Microsomes, Liver (PMID 38401715)
- [pexidartinib affects regulation of cellular response to drug] which results in decreased metabolism of the compound, in Microsomes, Liver (PMID 38401715)
- [[pexidartinib affects regulation of cellular response to drug] which results in decreased metabolism of the compound] which results in decreased abundance of AR C124910XX, in Microsomes, Liver (PMID 38401715)
- [ponatinib affects regulation of cellular response to drug] which results in decreased metabolism of the compound, in Microsomes, Liver (PMID 38401715)
- [[ponatinib affects regulation of cellular response to drug] which results in decreased metabolism of the compound] which results in decreased abundance of AR C124910XX, in Microsomes, Liver (PMID 38401715)
- [Quercetin affects regulation of cellular response to drug] which results in decreased metabolism of the compound, in Microsomes, Liver (PMID 38401715)
- [[Quercetin affects regulation of cellular response to drug] which results in decreased metabolism of the compound] which results in decreased abundance of AR C124910XX, in Microsomes, Liver (PMID 38401715)
- [Resveratrol affects regulation of cellular response to drug] which results in decreased metabolism of the compound, in Microsomes, Liver (PMID 38401715)
- [[Resveratrol affects regulation of cellular response to drug] which results in decreased metabolism of the compound] which results in decreased abundance of AR C124910XX, in Microsomes, Liver (PMID 38401715)
- [XL147 affects regulation of cellular response to drug] which results in decreased metabolism of the compound, in Microsomes, Liver (PMID 38401715)
- [[XL147 affects regulation of cellular response to drug] which results in decreased metabolism of the compound] which results in decreased abundance of AR C124910XX, in Microsomes, Liver (PMID 38401715)

Compound: Ticagrelor (MeSH D000077486)
